Receptor: BRS3
Organism: Homo sapiens
Protein name: Bombesin receptor subtype-3

Ligands in cell-cell communication lists:
1. GRP (Gastrin-releasing peptide): listed by Baccin 2019 (via LIANA), CellTalkDB, ConnectomeDB2025, ICELLNET v2, LIANA consensus, LRdb, NicheNet v2, OmniPath ligrecextra, Pavlicev 2017, Ramilowski 2015, connectomeDB2020, iTALK; secreted ligand; literature supported; stimulation; PMID 11112777, 30840614
2. NMB (Neuromedin-B): listed by Baccin 2019 (via LIANA), CellTalkDB, ICELLNET v2, LIANA consensus, LRdb, NicheNet v2, OmniPath ligrecextra, Pavlicev 2017, Ramilowski 2015, connectomeDB2020, iTALK; secreted ligand; literature supported; PMID 8383682, 26198319, 32196115, 9920658
3. (-)-Morphine: listed by MetaLinksDB; metabolite binding; score 382
4. 2-Arachidonyl Glycerol ether: listed by MetaLinksDB; metabolite binding; score 205
5. Acetaldehyde: listed by MetaLinksDB; metabolite binding; score 322
6. Adenosine: listed by MetaLinksDB; metabolite binding; score 237
7. Alfentanil: listed by MetaLinksDB; metabolite binding; score 273
8. Amitriptyline: listed by MetaLinksDB; metabolite binding; score 286
9. Amoxapine: listed by MetaLinksDB; metabolite binding; score 214
10. Amphetamine: listed by MetaLinksDB; metabolite binding; score 275
11. Anandamide: listed by MetaLinksDB; metabolite binding; score 317
12. Carvedilol: listed by MetaLinksDB; metabolite binding; score 274
13. Chlorpromazine: listed by MetaLinksDB; metabolite binding; score 267
14. Ciprofloxacin: listed by MetaLinksDB; metabolite binding; score 282
15. Clenbuterol: listed by MetaLinksDB; metabolite binding; score 276
16. Cyclohexylamine: listed by MetaLinksDB; metabolite binding; score 307
17. D-Mannose: listed by MetaLinksDB; metabolite binding; score 322
18. Desipramine: listed by MetaLinksDB; metabolite binding; score 280
19. Dopamine: listed by MetaLinksDB; metabolite binding; score 274
20. Glycine: listed by MetaLinksDB; metabolite binding; score 283
21. Histamine: listed by MetaLinksDB; metabolite binding; score 374; metabolite activation
22. Norepinephrine: listed by MetaLinksDB; metabolite binding; score 249
23. Nortriptyline: listed by MetaLinksDB; metabolite binding; score 286
24. Oxymetazoline: listed by MetaLinksDB; metabolite binding; score 270
25. PA(16:0/16:0): listed by MetaLinksDB; metabolite binding; score 322
26. PE(16:0/16:0): listed by MetaLinksDB; metabolite binding; score 322
27. Palmitic acid: listed by MetaLinksDB; metabolite binding; score 467; metabolite activation
28. Polyoxyethylene 40 monostearate: listed by MetaLinksDB; metabolite binding; score 360
29. Prazosin: listed by MetaLinksDB; metabolite binding; score 366
30. Prostaglandin E1: listed by MetaLinksDB; metabolite binding; score 271
31. Prostaglandin E2: listed by MetaLinksDB; metabolite binding; score 309
32. Retinal: listed by MetaLinksDB; metabolite binding; score 322
33. Serotonin: listed by MetaLinksDB; metabolite binding; score 310
34. Tamsulosin: listed by MetaLinksDB; metabolite binding; score 325
35. Thioproperazine: listed by MetaLinksDB; metabolite binding; score 275
36. Thymidine: listed by MetaLinksDB; metabolite binding; score 205
37. Trazodone: listed by MetaLinksDB; metabolite binding; score 209
38. Trehalose: listed by MetaLinksDB; metabolite binding; score 322
39. Valsartan: listed by MetaLinksDB; metabolite binding; score 417; metabolite activation
40. beta-Ionone: listed by MetaLinksDB; metabolite binding; score 322